N-(2-cyclohexyloxy-4-nitrophenyl)methanesulfonamide
organism not stated, Comparative Toxicogenomics Database, MeSH C080955

N-(2-cyclohexyloxy-4-nitrophenyl)methanesulfonamide results in decreased activity of protein:
- PTGS1 (PMID 11321505)
- PTGS2 (PMID 10594344)

N-(2-cyclohexyloxy-4-nitrophenyl)methanesulfonamide results in decreased expression of protein:
- PTGS2 (PMID 19706045)

N-(2-cyclohexyloxy-4-nitrophenyl)methanesulfonamide results in increased susceptibility to protein:
- TNF (PMID 12970750)

Interactions in context:
- N-(2-cyclohexyloxy-4-nitrophenyl)methanesulfonamide binds to and results in decreased activity of PTGS2 protein (PMID 17823451, 9024292)
- N-(2-cyclohexyloxy-4-nitrophenyl)methanesulfonamide inhibits the reaction [PTGS2 protein results in increased chemical synthesis of Dinoprostone] (PMID 9705326)
- N-(2-cyclohexyloxy-4-nitrophenyl)methanesulfonamide inhibits the reaction [TNF protein promotes the reaction [PTGS2 protein results in increased abundance of Dinoprostone]] (PMID 12970750)
- [N-(2-cyclohexyloxy-4-nitrophenyl)methanesulfonamide results in decreased activity of PTGS2 protein] which results in decreased susceptibility to Calcitriol (PMID 11455568)

Effects on cell and tissue processes:
- [N-(2-cyclohexyloxy-4-nitrophenyl)methanesulfonamide co-treated with TNF protein] results in increased apoptotic process, in HeLa Cells (PMID 12970750)
- N-(2-cyclohexyloxy-4-nitrophenyl)methanesulfonamide inhibits the reaction [Aspirin results in increased apoptotic process], in Mesenchymal Stem Cells (PMID 19706045)
- N-(2-cyclohexyloxy-4-nitrophenyl)methanesulfonamide inhibits the reaction [Glucose results in increased cell population proliferation], in Mesangial Cells, Cells, Cultured (PMID 15213311)
- N-(2-cyclohexyloxy-4-nitrophenyl)methanesulfonamide inhibits the reaction [[Testosterone co-treated with LEP protein] results in increased cell population proliferation], in MCF-7 Cells (PMID 28571770)
- N-(2-cyclohexyloxy-4-nitrophenyl)methanesulfonamide inhibits the reaction [LEP protein results in increased estrogen biosynthetic process], in MCF-7 Cells (PMID 28571770)
